Organism: Mycobacterium tuberculosis (strain CDC 1551 / Oshkosh)

Sub-pathway: CDP-diacylglycerol from sn-glycerol 3-phosphate
Step 1 of 3: Glycerol-3-phosphate acyltransferase, gene plsB (MT2555), UniProt P9WI60, EC 2.3.1.15
  sn-glycerol 3-phosphate + an acyl-CoA = a 1-acyl-sn-glycero-3-phosphate + CoA [RHEA:15325]
  Location: Cell membrane; Peripheral membrane protein; Cytoplasmic side
Step 3 of 3: Phosphatidate cytidylyltransferase, gene cdsA (MT2948), UniProt P9WPF6, EC 2.7.7.41
  a 1,2-diacyl-sn-glycero-3-phosphate + CTP + H(+) => a CDP-1,2-diacyl-sn-glycerol + diphosphate [RHEA:16229]
  Location: Cell membrane; Multi-pass membrane protein
  Function: Transferase that catalyzes the synthesis of a CDP-diacylglycerol (CDP-DAG), the activated form of a phosphatidate.
  Evidence for the pathway: by similarity

Pathway: CDP-diacylglycerol biosynthesis (phospholipid metabolism) in Mycobacterium tuberculosis (strain CDC 1551 / Oshkosh).
